SynGO synapse annotation of Homer3
Organism: Mus musculus
Type: Gene Ontology causal activity model
Rationale: Homer 3 antibody clearly labeled the PSDs of mossy fiber synapses in the CA3 region of the hippocampus and synapses on Purkinje spines, but not PSDs in the stratum radiatum of the CA1 area and the cerebral cortex.. Experimental description: in M&M: "adult mice were deeply anesthetized with [..]"

Annotated activities:
1. activity of Homer3 [PMID 24530450]
   occurs in: postsynaptic density (part of glutamatergic synapse (part of hippocampal formation)) [PMID 24530450]
2. activity of Homer3 [PMID 24530450]
   occurs in: postsynaptic density (part of glutamatergic synapse (part of cerebellum)) [PMID 24530450]

Gene products: Homer3